Organism: Homo sapiens
Assembly: Heterodecamer

Components:
1. TRAF3IP2 (E3 ubiquitin ligase TRAF3IP2, UniProt O43734), 4 copies
2. IL17RA (Interleukin-17 receptor A, UniProt Q96F46), 2 copies
3. IL17RB (Interleukin-17 receptor B, UniProt Q9NRM6), 2 copies
4. IL17B (Interleukin-17B, UniProt Q9UHF5), 2 copies

Disease: Chronic mucocutaneous candidiasis [CMC, MONDO:0015279, MONDO:0014642]. Rare mutations in IL-17 signalling genes (IL17RA, IL17RC, ACT1) are associated with CMC.; Breast cancer [MONDO:0007254]: A primary or metastatic malignant neoplasm involving the breast. The vast majority of cases are carcinomas arising from the breast parenchyma or the nipple. Malignant breast neoplasms occur more frequently in females than in males.; Pancreatic cancer [MONDO:0009831]: A malignant neoplasm involving the pancreas.; Inflammatory bowel disease [EFO:0003767]: A spectrum of small and large bowel inflammatory diseases of unknown etiology. It includes Crohn's disease, ulcerative colitis, and colitis of indeterminate type. IL-17RB is associated with an increased risk of ulcerative colitis.
EC: 2.3.2.27
Evidence: biological system reconstruction evidence based on inference from background scientific knowledge used in manual assertion (ECO:0005547)
References: PMID 28254169, PMID 31745337, PMID 32373132, PMID 30770417, PMID 35863378

Complex: Interleukin-17B receptor-ligand complex
Complex Portal accession: CPX-9206
Also called: IL17B-IL17RA-IL17RB-TRAF3IP2 complex; NIRF-IL17RA-IL17RB-TRAF3IP2 complex; IL-17 signalosome; IL17B-IL17RA-IL17RB-ACT1 complex

Pro-inflammatory cytokine receptor which plays a key role in both adaptive and innate immunity. TRAF3IP2 polyubiquitinates TRAF6 (Q9Y4K3) leading to the recruitment of downstream molecules and the activation of NF-KB and the mitogen-activated protein kinase (MAPK) pathways. Expressed by CD4+ type 17 helper cells and Tc17 cells, IL17 is also produced by several innate immune cells. IL17RA is the common subunit for all of the IL17 receptors and IL17B signalling is moderated by the restricted expression of IL17RB to various endocrine and mucosal tissues and epithelial cells. Unrestrained IL17 signalling is associated with autoimmune diseases and cancer progression, but it is also crucial for protection from fungal and bacterial infections, including the commensal Candida albicans and Klebsiella pneumoniae. Both IL17B and IL25 promote IL33-driven (O95760) type 2 immune responses, but perform contradictory roles in colitis; IL-25 is pathogenic and IL17B is protective. IL17B is thought to inhibit IL25 binding to IL17RA:IL17RB expressed on epithelial cells thereby limiting IL25 induced IL6 production by colonic epithelial cells. Heightened IL17B and IL17RB expression are associated with poor prognosis for several cancers including breast and pancreatic cancers.

Properties: Comprised of a IL17B-IL17RB homodimeric core flanked by two copies of IL17RA. IL17RA acts as a co-receptor and does not directly interact with IL17B; the fibronectin type-III domain (D1) of IL17RA interacts exclusively with the fibronectin type-III domain (D1) domain of IL17RB at their membrane-distal tips through highly complementary surfaces. Binding of IL17B to IL17RB is thought to enhance formation of the IL17B-IL17RB-IL17RA complex via a tip-to-tip interface. Signalling is initiated through binding to the TRAF3IP2 adaptor molecule via the SEFIR domain present in those proteins. The exact stoichiometry of the TRAF3IP2 association is not known.

Gene Ontology: plasma membrane (GO:0005886); interleukin-17 receptor activity (GO:0030368); protein K63-linked ubiquitination (GO:0070534); T-helper 17 type immune response (GO:0072538); interleukin-17-mediated signaling pathway (GO:0097400); regulation of cell growth (GO:0001558); positive regulation of interleukin-5 production (GO:0032754); positive regulation of interleukin-13 production (GO:0032736)